Organism: Picrophilus torridus (strain ATCC 700027 / DSM 9790 / JCM 10055 / NBRC 100828 / KAW 2/3)

Member: tRNA-guanine(15) transglycosylase, gene tgtA (PTO0454), UniProt Q6L1W3, EC 2.4.2.48
  guanosine(15) in tRNA + 7-cyano-7-carbaguanine = 7-cyano-7-carbaguanosine(15) in tRNA + guanine [RHEA:43164]
  Cofactors: Zn(2+)
  Function: Exchanges the guanine residue with 7-cyano-7-deazaguanine (preQ0) at position 15 in the dihydrouridine loop (D-loop) of archaeal tRNAs.
  Evidence for the pathway: by sequence model

Pathway: archaeosine-tRNA biosynthesis (trna modification) in Picrophilus torridus (strain ATCC 700027 / DSM 9790 / JCM 10055 / NBRC 100828 / KAW 2/3).
